Compound: Monoanhydrobacterioruberin
KEGG compound C22348
Also called: 2-(3-Hydroxy-3-methylbutyl)-2'-(3-methylbut-2-enyl)-3,4,3',4'-tetradehydro-1,2,1',2'-tetrahydro-psi,psi-carotene-1,1'-diol

Properties:
* Formula: C50H74O3
* Exact mass: 722.5638
* Mol weight: 723.12

Reactions:
* Bacterioruberin <=> Monoanhydrobacterioruberin + H2O (R12711, EC 4.2.1.161)
* Monoanhydrobacterioruberin <=> Bisanhydrobacterioruberin + H2O (R12712, EC 4.2.1.161)

Pathways:
* Carotenoid biosynthesis (map00906)
* Metabolic pathways (map01100)
* Biosynthesis of secondary metabolites (map01110)

Classification:
* Lipids > PR  Prenol lipids > PR01 Isoprenoids > PR0108 Polyterpenes

Cross-references:
* PubChem: 497619708
* LIPIDMAPS: LMPR01080029
